Organism: Homo sapiens

Complexes listed under this subunit:
- ITK-SLP-76 complex, anti-TCR stimulated: ITK, [this subunit] [CORUM, Compleat; PMID 17420479]

Subunit: LCP2